RHEA:29747: 3-phenylpropanoate(in) = 3-phenylpropanoate(out)

Left side:
- 3-phenylpropanoate [3-phenylpropionate] (inside): CHEBI:51057; formula C9H9O2, charge -1; SMILES O=C([O-])CCc1ccccc1
Right side:
- 3-phenylpropanoate [3-phenylpropionate] (outside): CHEBI:51057; formula C9H9O2, charge -1; SMILES O=C([O-])CCc1ccccc1
Reaction SMILES (left to right): O=C([O-])CCC1=CC=CC=C1>>O=C([O-])CCC1=CC=CC=C1
Status: approved, transport across a membrane, chemically balanced.
Cross-references: EcoCyc TRANS-RXN0-282; MetaCyc TRANS-RXN0-282

Literature: PMID:9603882
